Mercuric Chloride
Electrophorus electricus, Comparative Toxicogenomics Database, MeSH D008627

Mercuric Chloride results in decreased activity of protein:
- ACHE (PMID 17355286)
